Possible Homo sapiens genes, matched automatically to the figure's text: CDK6, CDK4, ATR, ATM, TGFB1, CDK2

Caption: Mechanism of cell cycle arrest induced fibrosis. In addition to the quiescent state (G0), the cell cycle includes 4 tightly controlled phases: G1, S (DNA synthesis), G2, and M (mitosis). Cyclin D and cyclin E are cell cycle regulatory proteins synthesized in the G1 phase (in its early and late portions, respectively) but degraded when the cells enter the S phase. Cyclin B is required for progression from G2 to M, and an increased cyclin B/cyclin D ratio might represent accumulation of cells in G2/M, which can occur in maladaptative repair. The p16INK4a and p21Waf1/Cip1 proteins bind to cyclin-dependent kinase–cyclin heterodimers, causing cell cycle arrest in the G0 to G1 phase, inhibiting cell proliferation. Hypoxia and reactive oxygen species may activate protein kinases Chk1 and Chk2 through ataxia telangiectasia mutated/ataxia telangiectasia and Rad3-related protein kinase signaling pathway, promoting cell cycle arrest in G2/M checkpoint. An excess of G2/M-arrested cells activates the Jun N-terminal kinase pathway, increasing levels of the transcription factor c-jun, which upregulates profibrotic cytokine production.
Paper: Acute Kidney Injury as a Condition of Renal Senescence. Lucia Andrade, et al. Cell Transplant. 2018 May;27(5):739-753. PMC6047270, F1
Pathway figure: Cell cycle arrest induced fibrosis
